Curated chemical-gene interactions, Comparative Toxicogenomics Database (part 2 of 2)
Organism: Homo sapiens

Effects on cell and tissue processes:
- [Polystyrenes results in increased abundance of the compound] which results in decreased ABC-type transporter activity, in Liver, Epithelial Cells, Cell Line, Transformed (PMID 38065500)
- [the compound results in increased abundance of Polystyrenes] which results in increased apoptotic process, in A549 Cells (PMID 38799687)
- [the compound results in increased abundance of Polystyrenes] which results in increased apoptotic process, in Human Umbilical Vein Endothelial Cells (PMID 39087870)
- NLRP3 protein affects the reaction [[the compound results in increased abundance of Polystyrenes] which results in increased apoptotic process], in Human Umbilical Vein Endothelial Cells (PMID 39087870)
- [[the compound results in increased abundance of Polystyrenes] which results in increased cellular senescence] which results in increased autophagosome, in A549 Cells (PMID 38799687)
- 3-methyladenine inhibits the reaction [[Polystyrenes results in increased abundance of the compound] which results in decreased cellular iron ion homeostasis], in Kidney, Cell Line (PMID 39532264)
- [Polystyrenes results in increased abundance of the compound] which results in decreased cellular iron ion homeostasis, in Kidney, Cell Line (PMID 39532264)
- [the compound results in increased abundance of Polystyrenes analog] which results in decreased cellular metabolic process, in Kidney Tubules, Proximal, Cell Line, Transformed (PMID 39053876)
- [the compound results in increased abundance of Polystyrenes] which results in decreased cellular metabolic process, in A549 Cells (PMID 38799687)
- [the compound results in increased abundance of Polystyrenes] which results in decreased cellular metabolic process, in Kidney Tubules, Proximal, Cell Line, Transformed (PMID 39053876)
- [the compound results in increased abundance of Polystyrenes] which results in decreased cellular metabolic process, in Human Umbilical Vein Endothelial Cells (PMID 39087870)
- [Polyethylene Terephthalates results in increased abundance of the compound] which results in decreased cellular metabolic process, in Bronchi, Epithelial Cells, Cell Line, Transformed (PMID 39580014)
- [Polystyrenes results in increased abundance of the compound] which results in increased cellular metabolic process, in Adrenal Glands, Cell Line, Tumor (PMID 39243830)
- [the compound results in increased abundance of Polystyrenes] which results in increased detection of oxidative stress, in A549 Cells (PMID 38799687)
- [the compound results in increased abundance of Polystyrenes] which results in increased detection of oxidative stress, in Human Umbilical Vein Endothelial Cells (PMID 39087870)
- [[the compound results in increased abundance of Polystyrenes] which results in increased detection of oxidative stress] which results in decreased superoxide dismutase activity, in Human Umbilical Vein Endothelial Cells (PMID 39087870)
- [[the compound results in increased abundance of Polystyrenes] which results in increased detection of oxidative stress] which results in increased abundance of Hydrogen Peroxide, in A549 Cells, Intracellular Space (PMID 38799687)
- [[the compound results in increased abundance of Polystyrenes] which results in increased detection of oxidative stress] which results in increased abundance of Malondialdehyde, in Human Umbilical Vein Endothelial Cells (PMID 39087870)
- [[the compound results in increased abundance of Polystyrenes] which results in increased detection of oxidative stress] which results in increased abundance of Reactive Oxygen Species, in Human Umbilical Vein Endothelial Cells (PMID 39087870)
- [Polystyrenes results in increased abundance of the compound] which affects metabolic process, in Liver, Epithelial Cells, Cell Line, Transformed (PMID 38065500)
- [[Polystyrenes results in increased abundance of the compound] which affects metabolic process] which affects the abundance of zinniol, in Liver, Epithelial Cells, Cell Line, Transformed (PMID 38065500)
- [[Polystyrenes results in increased abundance of the compound] which affects metabolic process] which results in decreased abundance of 1-methylhistidine, in Liver, Epithelial Cells, Cell Line, Transformed (PMID 38065500)
- [[Polystyrenes results in increased abundance of the compound] which affects metabolic process] which results in decreased abundance of 1-oleoyl lysophosphatidylcholine, in Liver, Epithelial Cells, Cell Line, Transformed (PMID 38065500)
- [[Polystyrenes results in increased abundance of the compound] which affects metabolic process] which results in decreased abundance of 1-stearoyl-2-oleoyl-sn-glycero-3-phosphocholine, in Liver, Epithelial Cells, Cell Line, Transformed (PMID 38065500)
- [[Polystyrenes results in increased abundance of the compound] which affects metabolic process] which results in decreased abundance of 2-hydroxyestradiol, in Liver, Epithelial Cells, Cell Line, Transformed (PMID 38065500)
- [[Polystyrenes results in increased abundance of the compound] which affects metabolic process] which results in decreased abundance of 4-hydroxyphenylglycine, in Liver, Epithelial Cells, Cell Line, Transformed (PMID 38065500)
- [[Polystyrenes results in increased abundance of the compound] which affects metabolic process] which results in decreased abundance of 4-toluenesulfonic acid, in Liver, Epithelial Cells, Cell Line, Transformed (PMID 38065500)
- [[Polystyrenes results in increased abundance of the compound] which affects metabolic process] which results in decreased abundance of 7,12-dihydroxy-3-oxocholanic acid, in Liver, Epithelial Cells, Cell Line, Transformed (PMID 38065500)
- [[Polystyrenes results in increased abundance of the compound] which affects metabolic process] which results in decreased abundance of Acetylcarnitine, in Liver, Epithelial Cells, Cell Line, Transformed (PMID 38065500)
- [[Polystyrenes results in increased abundance of the compound] which affects metabolic process] which results in decreased abundance of Acetylcholine, in Liver, Epithelial Cells, Cell Line, Transformed (PMID 38065500)
- [[Polystyrenes results in increased abundance of the compound] which affects metabolic process] which results in decreased abundance of Acetylglucosamine, in Liver, Epithelial Cells, Cell Line, Transformed (PMID 38065500)
- [[Polystyrenes results in increased abundance of the compound] which affects metabolic process] which results in decreased abundance of Adenosine, in Liver, Epithelial Cells, Cell Line, Transformed (PMID 38065500)
- [[Polystyrenes results in increased abundance of the compound] which affects metabolic process] which results in decreased abundance of Betaine, in Liver, Epithelial Cells, Cell Line, Transformed (PMID 38065500)
- [[Polystyrenes results in increased abundance of the compound] which affects metabolic process] which results in decreased abundance of Choline, in Liver, Epithelial Cells, Cell Line, Transformed (PMID 38065500)
- [[Polystyrenes results in increased abundance of the compound] which affects metabolic process] which results in decreased abundance of Cyclic ADP-Ribose, in Liver, Epithelial Cells, Cell Line, Transformed (PMID 38065500)
- [[Polystyrenes results in increased abundance of the compound] which affects metabolic process] which results in decreased abundance of Diacetyl, in Liver, Epithelial Cells, Cell Line, Transformed (PMID 38065500)
- [[Polystyrenes results in increased abundance of the compound] which affects metabolic process] which results in decreased abundance of Dibucaine, in Liver, Epithelial Cells, Cell Line, Transformed (PMID 38065500)
- [[Polystyrenes results in increased abundance of the compound] which affects metabolic process] which results in decreased abundance of Dimethyl Sulfoxide, in Liver, Epithelial Cells, Cell Line, Transformed (PMID 38065500)
- [[Polystyrenes results in increased abundance of the compound] which affects metabolic process] which results in decreased abundance of gamma-butyrobetaine, in Liver, Epithelial Cells, Cell Line, Transformed (PMID 38065500)
- [[Polystyrenes results in increased abundance of the compound] which affects metabolic process] which results in decreased abundance of Glucosamine, in Liver, Epithelial Cells, Cell Line, Transformed (PMID 38065500)
- [[Polystyrenes results in increased abundance of the compound] which affects metabolic process] which results in decreased abundance of Glutamic Acid, in Liver, Epithelial Cells, Cell Line, Transformed (PMID 38065500)
- [[Polystyrenes results in increased abundance of the compound] which affects metabolic process] which results in decreased abundance of glycerophosphoethanolamine, in Liver, Epithelial Cells, Cell Line, Transformed (PMID 38065500)
- [[Polystyrenes results in increased abundance of the compound] which affects metabolic process] which results in decreased abundance of histidylphenylalanine, in Liver, Epithelial Cells, Cell Line, Transformed (PMID 38065500)
- [[Polystyrenes results in increased abundance of the compound] which affects metabolic process] which results in decreased abundance of Homoserine, in Liver, Epithelial Cells, Cell Line, Transformed (PMID 38065500)
- [[Polystyrenes results in increased abundance of the compound] which affects metabolic process] which results in decreased abundance of Hypoxanthine, in Liver, Epithelial Cells, Cell Line, Transformed (PMID 38065500)
- [[Polystyrenes results in increased abundance of the compound] which affects metabolic process] which results in decreased abundance of lauric acid, in Liver, Epithelial Cells, Cell Line, Transformed (PMID 38065500)
- [[Polystyrenes results in increased abundance of the compound] which affects metabolic process] which results in decreased abundance of linoleoylcarnitine, in Liver, Epithelial Cells, Cell Line, Transformed (PMID 38065500)
- [[Polystyrenes results in increased abundance of the compound] which affects metabolic process] which results in decreased abundance of Mestranol, in Liver, Epithelial Cells, Cell Line, Transformed (PMID 38065500)
- [[Polystyrenes results in increased abundance of the compound] which affects metabolic process] which results in decreased abundance of Myristic Acid, in Liver, Epithelial Cells, Cell Line, Transformed (PMID 38065500)
- [[Polystyrenes results in increased abundance of the compound] which affects metabolic process] which results in decreased abundance of N-acetylglutamic acid, in Liver, Epithelial Cells, Cell Line, Transformed (PMID 38065500)
- [[Polystyrenes results in increased abundance of the compound] which affects metabolic process] which results in decreased abundance of N-Acetylneuraminic Acid, in Liver, Epithelial Cells, Cell Line, Transformed (PMID 38065500)
- [[Polystyrenes results in increased abundance of the compound] which affects metabolic process] which results in decreased abundance of NAD, in Liver, Epithelial Cells, Cell Line, Transformed (PMID 38065500)
- [[Polystyrenes results in increased abundance of the compound] which affects metabolic process] which results in decreased abundance of Oleic Acid, in Liver, Epithelial Cells, Cell Line, Transformed (PMID 38065500)
- [[Polystyrenes results in increased abundance of the compound] which affects metabolic process] which results in decreased abundance of oleoylcarnitine, in Liver, Epithelial Cells, Cell Line, Transformed (PMID 38065500)
- [[Polystyrenes results in increased abundance of the compound] which affects metabolic process] which results in decreased abundance of oleylamide, in Liver, Epithelial Cells, Cell Line, Transformed (PMID 38065500)
- [[Polystyrenes results in increased abundance of the compound] which affects metabolic process] which results in decreased abundance of Palmitic Acid, in Liver, Epithelial Cells, Cell Line, Transformed (PMID 38065500)
- [[Polystyrenes results in increased abundance of the compound] which affects metabolic process] which results in decreased abundance of Palmitoylcarnitine, in Liver, Epithelial Cells, Cell Line, Transformed (PMID 38065500)
- [[Polystyrenes results in increased abundance of the compound] which affects metabolic process] which results in decreased abundance of Phenylalanine, in Liver, Epithelial Cells, Cell Line, Transformed (PMID 38065500)
- [[Polystyrenes results in increased abundance of the compound] which affects metabolic process] which results in decreased abundance of Sphingosine, in Liver, Epithelial Cells, Cell Line, Transformed (PMID 38065500)
- [[Polystyrenes results in increased abundance of the compound] which affects metabolic process] which results in decreased abundance of stearoylcarnitine, in Liver, Epithelial Cells, Cell Line, Transformed (PMID 38065500)
- [[Polystyrenes results in increased abundance of the compound] which affects metabolic process] which results in decreased abundance of tetraglyme, in Liver, Epithelial Cells, Cell Line, Transformed (PMID 38065500)
- [[Polystyrenes results in increased abundance of the compound] which affects metabolic process] which results in decreased abundance of Threonine, in Liver, Epithelial Cells, Cell Line, Transformed (PMID 38065500)
- [[Polystyrenes results in increased abundance of the compound] which affects metabolic process] which results in decreased abundance of triethylene glycol methyl ether, in Liver, Epithelial Cells, Cell Line, Transformed (PMID 38065500)
- [[Polystyrenes results in increased abundance of the compound] which affects metabolic process] which results in decreased abundance of tripropylene glycol, in Liver, Epithelial Cells, Cell Line, Transformed (PMID 38065500)
- [[Polystyrenes results in increased abundance of the compound] which affects metabolic process] which results in decreased abundance of Uridine, in Liver, Epithelial Cells, Cell Line, Transformed (PMID 38065500)
- [[Polystyrenes results in increased abundance of the compound] which affects metabolic process] which results in decreased abundance of Uridine Diphosphate Galactose, in Liver, Epithelial Cells, Cell Line, Transformed (PMID 38065500)
- [[Polystyrenes results in increased abundance of the compound] which affects metabolic process] which results in increased abundance of 1-methylxanthine, in Liver, Epithelial Cells, Cell Line, Transformed (PMID 38065500)
- [[Polystyrenes results in increased abundance of the compound] which affects metabolic process] which results in increased abundance of 7-hydroxyflavanone, in Liver, Epithelial Cells, Cell Line, Transformed (PMID 38065500)
- [[Polystyrenes results in increased abundance of the compound] which affects metabolic process] which results in increased abundance of Adenine, in Liver, Epithelial Cells, Cell Line, Transformed (PMID 38065500)
- [[Polystyrenes results in increased abundance of the compound] which affects metabolic process] which results in increased abundance of arenobufagin, in Liver, Epithelial Cells, Cell Line, Transformed (PMID 38065500)
- [[Polystyrenes results in increased abundance of the compound] which affects metabolic process] which results in increased abundance of aspartyl-phenylalanine, in Liver, Epithelial Cells, Cell Line, Transformed (PMID 38065500)
- [[Polystyrenes results in increased abundance of the compound] which affects metabolic process] which results in increased abundance of Curcumin, in Liver, Epithelial Cells, Cell Line, Transformed (PMID 38065500)
- [[Polystyrenes results in increased abundance of the compound] which affects metabolic process] which results in increased abundance of estrone sulfate, in Liver, Epithelial Cells, Cell Line, Transformed (PMID 38065500)
- [[Polystyrenes results in increased abundance of the compound] which affects metabolic process] which results in increased abundance of Glutathione Disulfide, in Liver, Epithelial Cells, Cell Line, Transformed (PMID 38065500)
- [[Polystyrenes results in increased abundance of the compound] which affects metabolic process] which results in increased abundance of Glycine, in Liver, Epithelial Cells, Cell Line, Transformed (PMID 38065500)
- [[Polystyrenes results in increased abundance of the compound] which affects metabolic process] which results in increased abundance of hexanoylcarnitine, in Liver, Epithelial Cells, Cell Line, Transformed (PMID 38065500)
- [[Polystyrenes results in increased abundance of the compound] which affects metabolic process] which results in increased abundance of Histidine, in Liver, Epithelial Cells, Cell Line, Transformed (PMID 38065500)
- [[Polystyrenes results in increased abundance of the compound] which affects metabolic process] which results in increased abundance of histidylserine, in Liver, Epithelial Cells, Cell Line, Transformed (PMID 38065500)
- [[Polystyrenes results in increased abundance of the compound] which affects metabolic process] which results in increased abundance of Indican, in Liver, Epithelial Cells, Cell Line, Transformed (PMID 38065500)
- [[Polystyrenes results in increased abundance of the compound] which affects metabolic process] which results in increased abundance of Inositol, in Liver, Epithelial Cells, Cell Line, Transformed (PMID 38065500)
- [[Polystyrenes results in increased abundance of the compound] which affects metabolic process] which results in increased abundance of maltol, in Liver, Epithelial Cells, Cell Line, Transformed (PMID 38065500)
- [[Polystyrenes results in increased abundance of the compound] which affects metabolic process] which results in increased abundance of mono-(2-ethylhexyl)phthalate, in Liver, Epithelial Cells, Cell Line, Transformed (PMID 38065500)
- [[Polystyrenes results in increased abundance of the compound] which affects metabolic process] which results in increased abundance of Niacinamide, in Liver, Epithelial Cells, Cell Line, Transformed (PMID 38065500)
- [[Polystyrenes results in increased abundance of the compound] which affects metabolic process] which results in increased abundance of Pyridoxal Phosphate, in Liver, Epithelial Cells, Cell Line, Transformed (PMID 38065500)
- [[Polystyrenes results in increased abundance of the compound] which affects metabolic process] which results in increased abundance of Pyrrolidonecarboxylic Acid, in Liver, Epithelial Cells, Cell Line, Transformed (PMID 38065500)
- [[Polystyrenes results in increased abundance of the compound] which affects metabolic process] which results in increased abundance of Succinic Acid, in Liver, Epithelial Cells, Cell Line, Transformed (PMID 38065500)
- [[Polystyrenes results in increased abundance of the compound] which affects metabolic process] which results in increased abundance of Sulindac, in Liver, Epithelial Cells, Cell Line, Transformed (PMID 38065500)
- [[Polystyrenes results in increased abundance of the compound] which affects metabolic process] which results in increased abundance of sulindac sulfone, in Liver, Epithelial Cells, Cell Line, Transformed (PMID 38065500)
- [[Polystyrenes results in increased abundance of the compound] which affects metabolic process] which results in increased abundance of Synephrine, in Liver, Epithelial Cells, Cell Line, Transformed (PMID 38065500)
- [[Polystyrenes results in increased abundance of the compound] which affects metabolic process] which results in increased abundance of Taurine, in Liver, Epithelial Cells, Cell Line, Transformed (PMID 38065500)
- [[Polystyrenes results in increased abundance of the compound] which affects metabolic process] which results in increased abundance of Taurochenodeoxycholic Acid, in Liver, Epithelial Cells, Cell Line, Transformed (PMID 38065500)
- [[Polystyrenes results in increased abundance of the compound] which affects metabolic process] which results in increased abundance of tegaserod, in Liver, Epithelial Cells, Cell Line, Transformed (PMID 38065500)
- [[Polystyrenes results in increased abundance of the compound] which affects metabolic process] which results in increased abundance of Thymine, in Liver, Epithelial Cells, Cell Line, Transformed (PMID 38065500)
- [[Polystyrenes results in increased abundance of the compound] which affects metabolic process] which results in increased abundance of ursodoxicoltaurine, in Liver, Epithelial Cells, Cell Line, Transformed (PMID 38065500)
- [[Polystyrenes results in increased abundance of the compound] which affects metabolic process] which results in increased abundance of Valine, in Liver, Epithelial Cells, Cell Line, Transformed (PMID 38065500)
- [[Polystyrenes results in increased abundance of the compound] which affects metabolic process] which results in increased abundance of Xanthine, in Liver, Epithelial Cells, Cell Line, Transformed (PMID 38065500)
- [Polystyrenes results in increased abundance of the compound] which results in increased negative regulation of mitochondrial membrane potential, in Hep G2 Cells (PMID 38100851)
- sodium arsenite promotes the reaction [[Polystyrenes results in increased abundance of the compound] which results in increased negative regulation of mitochondrial membrane potential], in Hep G2 Cells (PMID 38100851)
- ferrostatin-1 inhibits the reaction [[Polystyrenes results in increased abundance of the compound] which results in increased negative regulation of superoxide dismutase activity], in Kidney, Kidney Tubules, Epithelial Cells, Cell Line (PMID 39532264)
- [Polystyrenes results in increased abundance of the compound] which results in increased negative regulation of superoxide dismutase activity, in Kidney, Kidney Tubules, Epithelial Cells, Cell Line (PMID 39532264)
- [Polystyrenes results in increased abundance of the compound] promotes the reaction [sodium arsenite results in increased positive regulation of apoptotic process], in Hep G2 Cells (PMID 38100851)
- [Polystyrenes results in increased abundance of the compound] which results in increased positive regulation of autophagosome assembly, in Kidney, Kidney Tubules, Epithelial Cells, Cell Line (PMID 39532264)
- [Polystyrenes results in increased abundance of the compound] which results in increased positive regulation of ferroptosis, in Kidney, Kidney Tubules, Epithelial Cells, Cell Line (PMID 39532264)
- ferrostatin-1 inhibits the reaction [[Polystyrenes results in increased abundance of the compound] which results in increased positive regulation of lipid catabolic process], in Kidney, Kidney Tubules, Epithelial Cells, Cell Line (PMID 39532264)
- [Polystyrenes results in increased abundance of the compound] which results in increased positive regulation of lipid catabolic process, in Kidney, Kidney Tubules, Epithelial Cells, Cell Line (PMID 39532264)
- ferrostatin-1 inhibits the reaction [[Polystyrenes results in increased abundance of the compound] which results in increased positive regulation of reactive oxygen species biosynthetic process], in Kidney, Kidney Tubules, Epithelial Cells, Cell Line (PMID 39532264)
- [Polystyrenes results in increased abundance of the compound] which results in increased positive regulation of reactive oxygen species biosynthetic process, in Kidney, Kidney Tubules, Epithelial Cells, Cell Line (PMID 39532264)
- [[Polystyrenes results in increased abundance of the compound] which affects steroid metabolic process] which results in increased progesterone secretion, in Adrenal Glands, Cell Line, Tumor (PMID 39243830)
- [[[Polystyrenes results in increased abundance of the compound] which affects steroid metabolic process] which results in increased progesterone secretion] which results in increased secretion of Progesterone, in Adrenal Glands, Cell Line, Tumor (PMID 39243830)
- [Polystyrenes results in increased abundance of the compound] which results in increased progesterone secretion, in Adrenal Glands, Cell Line, Tumor (PMID 39243830)
- [[Polystyrenes results in increased abundance of the compound] which results in increased progesterone secretion] which results in increased secretion of Progesterone, in Adrenal Glands, Cell Line, Tumor (PMID 39243830)
- [[Polystyrenes results in increased abundance of the compound] which results in increased susceptibility to Arsenic] which results in increased reactive oxygen species metabolic process, in Liver, Epithelial Cells, Cell Line, Transformed (PMID 38065500)
- [[[Polystyrenes results in increased abundance of the compound] which results in increased susceptibility to Arsenic] which results in increased reactive oxygen species metabolic process] which results in increased abundance of Reactive Oxygen Species, in Liver, Epithelial Cells, Cell Line, Transformed (PMID 38065500)
- [Polystyrenes results in increased abundance of the compound] which affects steroid metabolic process, in Adrenal Glands, Cell Line, Tumor (PMID 39243830)
- [[Polystyrenes results in increased abundance of the compound] which affects steroid metabolic process] which results in decreased secretion of Estriol, in Adrenal Glands, Cell Line, Tumor (PMID 39243830)
- [[Polystyrenes results in increased abundance of the compound] which affects steroid metabolic process] which results in increased secretion of 17-alpha-Hydroxyprogesterone, in Adrenal Glands, Cell Line, Tumor (PMID 39243830)
- [[Polystyrenes results in increased abundance of the compound] which affects steroid metabolic process] which results in increased secretion of Dihydrotestosterone, in Adrenal Glands, Cell Line, Tumor (PMID 39243830)
- [[Polystyrenes results in increased abundance of the compound] which affects steroid metabolic process] which results in increased secretion of Progesterone, in Adrenal Glands, Cell Line, Tumor (PMID 39243830)
- [the compound results in increased abundance of Polystyrenes] which results in decreased superoxide dismutase activity, in Human Umbilical Vein Endothelial Cells (PMID 39087870)

Compound: Microplastics (MeSH D000080545)
